Reaction: selenate [side 1] + 3 Na(+) [side 1] = selenate [side 2] + 3 Na(+) [side 2]
Mass and charge balanced. Transport between compartments.
Compounds:
- selenate (MNXM2282; chebi:15075), O4Se, charge -2, SMILES O=[Se](=O)([O-])[O-]
- Na(+) (MNXM27; chebi:29101), Na, charge 1, SMILES [Na+]

The same reaction in each source database:
- BiGG: 3 Sodium [cytosol] + Selenate [cytosol] = 3 Sodium [extracellular] + Selenate [extracellular]
- Rhea: selenate(out) + 3 Na(+)(out) = selenate(in) + 3 Na(+)(in)
- VMH: 3 Sodium [extracellular] + selenate [extracellular] => 3 Sodium [cytosol] + selenate [cytosol]

Names: Selenate transport via sodium symport

Source identifiers: BiGG SELt4_3, Rhea 72079, VMH SELt4_3
MetaNetX MNXR104326
